MNXR133493: L-Ala-D/L-Glu epimerase

Reaction: L-alanyl-L-aspartate (MNXM1369380) = L-alanyl-D-aspartate (MNXM168068)
Mass and charge balanced.
EC numbers: 5.1.1.20 (L-Ala-D/L-Glu epimerase)

The same reaction in each source database:
- SABIO-RK 7811: L-Alanyl-D-aspartate = L-Alanyl-L-aspartate
